Organism: Homo sapiens
Assembly: Heteropentamer

Components:
- VHL (von Hippel-Lindau disease tumor suppressor, UniProt P40337), 1 copy
- RBX1 (E3 ubiquitin-protein ligase RBX1, UniProt P62877), 1 copy
- CUL2 (Cullin-2, UniProt Q13617), 1 copy
- ELOC (Elongin-C, UniProt Q15369), 1 copy
- ELOB (Elongin-B, UniProt Q15370), 1 copy

Disease: A familial cancer predisposition syndrome associated with a variety of malignant and benign neoplasms, most frequently retinal, cerebellar, and spinal hemangioblastoma, renal cell carcinoma (RCC), and pheochromocytoma. [ Orphanet : 892 ]; Hereditary paraganglioma-pheochromocytomas (PGL/PCC) are rare neuroendocrine tumors represented by paragangliomas (occurring in any paraganglia from the skull base to the pelvic floor) and pheochromocytomas (adrenal medullary paragangliomas). [ Orphanet : 29072 ]; A rare neuroendocrine tumor arising from chromaffin cells of the adrenal medulla (pheochromocytoma) or from sympathetic and parasympathetic ganglia (paraganglioma). These tumors are most often benign and may produce catecholamines in excess causing hypertension and sometimes severe acute cardiovascular complications. [ Orphanet : 573163 ]
EC: 2.3.2.27
Reactome: R-HSA-976093
PDB structures: 4W9H, 4W9I, 4W9J, 4W9K, 4W9L, 5LLI, 5N4W, 5NVV, 5NVW, 5NVX, 5NVY, 5NVZ, 5NW0, 5NW1, 5NW2, 6FMI, 6FMJ, 6FMK, 6GFY, 6GFZ, 6GMN, 6GMQ, 6GMX, 4B9K, 4BKS, 4B95, 4W9C, 4W9D, 4W9E, 4W9F, 4W9G, 3ZTC, 3ZTD, 3ZUN, 4AWJ, 4WQO, 1VCB
Evidence: physical interaction evidence used in manual assertion (ECO:0000353); intact:EBI-2660468
References: PMID 28591624, PMID 22649776, PMID 27222660, PMID 15601820, PMID 25661653

Complex: VHL-Elongin C-Elongin B E3 ubiquitin ligase complex
Complex Portal accession: CPX-2250
Also called: CRL2(VHL) ligase complex; von Hippel-Lindau tumor suppressor complex; VHL tumor suppressor complex; von Hippel-Lindau ubiquitination complex; CBC(VHL) complex; von Hippel–Lindau protein (pVHL) cullin rING ligase.

E3 ubiquitin ligase complex which targets the hypoxia-inducible factor-alpha (HIF-alpha) family of transcription factors, transcriptional regulators of the adaptive response to hypoxia, for ubiquitination and proteasomal degradation..

Properties: The cullin protein (CUL2) acts as an assembly factor that provides a scaffold for assembly of a RING box-domain protein (RBX1), the adaptor subunits (ELOB and ELOC) and a substrate receptor (VHL) which in turn recognize specific substrate proteins for ubiquitination.

Gene Ontology: Cul2-RING ubiquitin ligase complex (GO:0031462); ubiquitin protein ligase activity (GO:0061630); negative regulation of transcription by RNA polymerase II (GO:0000122)